WAVE complex
Type: complex
Organism: Homo sapiens
Identifier: SIGNOR-C271
Members: CYFIP1, ABI1, BRK1, NCKAP1, WASF2

Targets:
1. WAVE complex (complex) up-regulates the activity of ARP2/3 (complex) by binding. PMID 27871158